deoxyuridine triphosphatase (Deoxyuridine 5'-triphosphate nucleotidohydrolase, dut, UniProt B7V5L2)

Organism: Pseudomonas aeruginosa LESB58
EC: 3.6.1.23
Copies in the complex: 3

Function:
This enzyme is involved in nucleotide metabolism: it produces dUMP, the immediate precursor of thymidine nucleotides and it decreases the intracellular concentration of dUTP so that uracil cannot be incorporated into DNA.

Reactions catalysed:
Deoxyuridine triphosphate + Water => Phosphate + Hydrogen Ion + dUMP